# Diatrizoate meglumine (USP)
KEGG drug D02015
Also called: Cystografin (TN); Hypaque (TN); Reno (TN); Urovist (TN)

Properties
- Formula: C11H9I3N2O4. C7H17NO5
- Exact mass: 808.8803
- Mol weight: 809.13

Efficacy
- Diagnostic aid (radiopaque medium)

Classification
- Anatomical Therapeutic Chemical (ATC) classification > V VARIOUS > V08 CONTRAST MEDIA > V08A X-RAY CONTRAST MEDIA, IODINATED > V08AA Watersoluble, nephrotropic, high osmolar X-ray contrast media > V08AA01 Diatrizoic acid

Comment
- ATC code: V08AA01
- Chemical structure group: DG01172
- Product (DG01172): D01940<JP/US> D02015<US>
- Product (mixture): D01940<JP/US>

Cross-references
- CAS: 131-49-7
- PubChem: 7849077
- ChEBI: 31812
- LigandBox: D02015
- J-GLOBAL: J1.589.721J J482.705H
